HLJ1 (SGD:S000004771)
GO-CAM causal activity model. Organism: Saccharomyces cerevisiae S288C.

Annotated activities:
- HLJ1 has ATPase activator activity [direct assay: PMID 15342786]
- HLJ1 acts in ERAD pathway [mutant phenotype: PMID 15342786]
Other statements:
- HLJ1 (located in endoplasmic reticulum membrane) [direct assay: PMID 12514182]
- HLJ1 (located in endoplasmic reticulum) [high throughput direct assay: PMID 14562095]